Organism: Shigella flexneri serotype 5b (strain 8401)

Member: 4-hydroxybenzoate octaprenyltransferase, gene ubiA (SFV_4173), UniProt Q0SXQ7, EC 2.5.1.39
  all-trans-octaprenyl diphosphate + 4-hydroxybenzoate = 4-hydroxy-3-(all-trans-octaprenyl)benzoate + diphosphate [RHEA:27782]
  Cofactors: Mg(2+)
  Location: Cell inner membrane; Multi-pass membrane protein
  Function: Catalyzes the prenylation of para-hydroxybenzoate (PHB) with an all-trans polyprenyl group. Mediates the second step in the final reaction sequence of ubiquinone-8 (UQ-8) biosynthesis, which is the condensation of the polyisoprenoid side chain with PHB, generating the first membrane-bound Q intermediate 3-octaprenyl-4-hydroxybenzoate.
  Evidence for the pathway: by sequence model
Member: Chorismate pyruvate-lyase, gene ubiC (SFV_4174), UniProt Q0SXQ6, EC 4.1.3.40
  chorismate = 4-hydroxybenzoate + pyruvate [RHEA:16505]
  Location: Cytoplasm
  Function: Removes the pyruvyl group from chorismate, with concomitant aromatization of the ring, to provide 4-hydroxybenzoate (4HB) for the ubiquinone pathway.
  Evidence for the pathway: by sequence model
Member: 3-octaprenyl-4-hydroxybenzoate carboxy-lyase, gene ubiD (SFV_3657), UniProt Q0SZ33, EC 4.1.1.98
  a 4-hydroxy-3-(all-trans-polyprenyl)benzoate + H(+) = a 2-(all-trans-polyprenyl)phenol + CO2 [RHEA:41680]
  Cofactors: prenylated FMN, Mn(2+)
  Location: Cell membrane; Peripheral membrane protein
  Evidence for the pathway: by sequence model
Member: Ubiquinone/menaquinone biosynthesis C-methyltransferase UbiE, gene ubiE (SFV_3665), UniProt Q0SZ25, EC 2.1.1.163, 2.1.1.201
  a 2-demethylmenaquinol + S-adenosyl-L-methionine = a menaquinol + S-adenosyl-L-homocysteine + H(+) [RHEA:42640]
  a 2-methoxy-6-(all-trans-polyprenyl)benzene-1,4-diol + S-adenosyl-L-methionine = a 5-methoxy-2-methyl-3-(all-trans-polyprenyl)benzene-1,4-diol + S-adenosyl-L-homocysteine + H(+) [RHEA:28286]
  Function: Methyltransferase required for the conversion of demethylmenaquinol (DMKH2) to menaquinol (MKH2) and the conversion of 2-polyprenyl-6-methoxy-1,4-benzoquinol (DDMQH2) to 2-polyprenyl-3-methyl-6-methoxy-1,4-benzoquinol (DMQH2).
  Evidence for the pathway: by sequence model
Member: Ubiquinone biosynthesis O-methyltransferase, gene ubiG (SFV_2303), UniProt Q0T2P9, EC 2.1.1.222, 2.1.1.64
  a 3-demethylubiquinol + S-adenosyl-L-methionine = a ubiquinol + S-adenosyl-L-homocysteine + H(+) [RHEA:44380]
  a 3-(all-trans-polyprenyl)benzene-1,2-diol + S-adenosyl-L-methionine = a 2-methoxy-6-(all-trans-polyprenyl)phenol + S-adenosyl-L-homocysteine + H(+) [RHEA:31411]
  Function: O-methyltransferase that catalyzes the 2 O-methylation steps in the ubiquinone biosynthetic pathway.
  Evidence for the pathway: by sequence model
Regulator: Probable protein kinase UbiB, gene ubiB (SFV_3663), UniProt Q0SZ27, EC 2.7.-.-
  Location: Cell inner membrane; Multi-pass membrane protein
  Function: Is probably a protein kinase regulator of UbiI activity which is involved in aerobic coenzyme Q (ubiquinone) biosynthesis.

Pathway: ubiquinone biosynthesis (cofactor biosynthesis) in Shigella flexneri serotype 5b (strain 8401).
